Pathway figure: New therapeutic approaches based on targeted biologic agents have generated great interest and are currently being investigated in several clinical trials focused on treatments for recurrent ovarian cancer ()
Paper: Special Agents Hunting Down Women Silent Killer: The Emerging Role of the p38α Kinase. Valentina Grossi, et al. J Oncol. 2012;2012:382159. PMC3317177, Figure 1

Caption: New therapeutic approaches based on targeted biologic agents have generated great interest and are currently being investigated in several clinical trials focused on treatments for recurrent ovarian cancer (). As is the case for other cancers, angiogenesis is a key process implicated in the metastatization of ovarian cancer. Several growth factors, including vascular endothelial growth factor A (VEGFA), lysophosphatidic acid (LPA), interleukin 6 (IL6), interleukin 8 (IL8), and fibroblast growth factor 1 (FGF1) and 2 (FGF2) are involved in this process [, ]. To date, agents that target the VEGF pathway have proven the most effective against the disease.
